Relations of Homo sapiens SFRP5 in Comparative Toxicogenomics Database, through Pathway Commons
This database curates links between chemicals and genes. Its gene-to-gene pairs are inferred by rule, often only because both genes are linked to the same chemical, so the cited papers may not show a direct effect.

SFRP5 catalyses a step that precedes the step catalysed by IL1B [PMID 28834606].
SFRP5 changes the state of ATP5PF [PMID 15949477, 28834606]; BCL2 [PMID 17136320, 28834606]; BID [PMID 19464277, 23660334, 28834606]; CASP3 [PMID 19464277, 23660334, 26884717, 28834606]; IL2 [PMID 22429591, 28834606]; MMP2 [PMID 11929863, 17561096, 28834606]; PARP1 [PMID 24100277, 28834606]; PRNP [PMID 19697239, 28834606]; PTK2 [PMID 16124896, 17888894, 19464277, 22440610, 22710416, 23660334 and 2 more]; TP53 [PMID 17136320, 22886373, 28834606].
SFRP5 controls consumption of ethanol [PMID 28834606].
SFRP5 controls production of reactive oxygen species [PMID 28834606].
SFRP5 has its expression controlled by MIR410.
SFRP5 is affected by 2,3,7,8-tetrachlorodibenzodioxine [PMID 28011154]; 5-aza-2'-deoxycytidine [PMID 17463086, 17882284, 17923031, 18283316, 19387464, 27915011 and 1 more]; Arsenic [PMID 25304211]; Licochalcone B [PMID 33647349]; Polyamines analog [PMID 17463086]; Resveratrol [PMID 23557933]; aristolochic acid A [PMID 33212167]; benzo[a]pyrene [PMID 22316170, 27195522, 27901495, 30157460]; biguanides [PMID 17463086]; curcumin [PMID 16101141]; doxorubicin [PMID 29803840]; folic acid [PMID 28752528]; hydroquinone O-beta-D-glucopyranoside [PMID 17103032]; levonorgestrel [PMID 19074003]; p-chloromercuribenzoic acid [PMID 27188386]; pinostrobin [PMID 37164308]; sunitinib [PMID 31533062]; testosterone undecanoate [PMID 19074003]; tofacitinib [PMID 25487280]; trichostatin A [PMID 17923031]; triclosan [PMID 30510588].